Curated chemical-gene interactions, Comparative Toxicogenomics Database (part 7 of 12)
Organism: Rattus norvegicus

- [Doxorubicin affects glutathione metabolic process] which results in decreased abundance of the compound, in Heart, Mitochondria (PMID 34605098)
- [Doxorubicin affects glutathione metabolic process] which results in decreased abundance of the compound, in Myocardium, Cell Line (PMID 37030624)
- [Doxorubicin affects glutathione metabolic process] which results in decreased abundance of the compound, in Liver (PMID 33827303, 38567888)
- [Doxorubicin affects glutathione metabolic process] which results in decreased abundance of the compound, in Myocytes, Cardiac, Cells, Cultured (PMID 34105389)
- [Doxorubicin results in increased glutathione metabolic process] which results in decreased abundance of the compound, in Liver (PMID 26335259)
- [Doxorubicin results in increased glutathione metabolic process] which results in decreased abundance of the compound, in Heart (PMID 29315967, 30588110)
- [Doxorubicin results in increased glutathione metabolic process] which results in decreased abundance of the compound, in Prosencephalon (PMID 28815802)
- [Doxorubicin results in increased glutathione metabolic process] which results in decreased abundance of the compound, in Kidney (PMID 31376360)
- [Doxorubicin results in increased glutathione metabolic process] which results in decreased abundance of the compound, in Hippocampus (PMID 35843304)
- Edaravone inhibits the reaction [[Rotenone affects glutathione metabolic process] which results in decreased abundance of the compound], in Pars Compacta (PMID 27108097)
- Edaravone inhibits the reaction [[Valproic Acid affects glutathione metabolic process] which results in decreased abundance of the compound], in Lung (PMID 34309930)
- [[efavirenz co-treated with Lamivudine co-treated with Tenofovir] results in increased glutathione metabolic process] which results in decreased abundance of the compound, in Testis (PMID 34118364)
- eleostearic acid inhibits the reaction [[sodium arsenite affects glutathione metabolic process] which results in decreased abundance of the compound], in Kidney (PMID 23422533)
- Ellagic Acid inhibits the reaction [[Carbon Tetrachloride affects glutathione metabolic process] which results in decreased abundance of the compound], in Testis (PMID 35236242)
- Ellagic Acid inhibits the reaction [[Streptozocin affects glutathione metabolic process] which results in decreased abundance of the compound], in Kidney (PMID 34661493)
- Emodin inhibits the reaction [[Hydrogen Peroxide affects glutathione metabolic process] which results in decreased abundance of the compound], in PC12 Cells (PMID 34971761)
- Emodin inhibits the reaction [[Oxidopamine affects glutathione metabolic process] which results in decreased abundance of the compound], in PC12 Cells (PMID 34971761)
- empagliflozin inhibits the reaction [[Doxorubicin affects glutathione metabolic process] which results in decreased abundance of the compound], in Hippocampus (PMID 39426736)
- Enalapril inhibits the reaction [[Isoproterenol results in increased glutathione metabolic process] which results in decreased abundance of the compound], in Heart (PMID 30623541)
- Enalapril inhibits the reaction [[Streptozocin affects glutathione metabolic process] which results in decreased abundance of the compound], in Heart (PMID 21416479)
- Enalapril inhibits the reaction [[Streptozocin affects glutathione metabolic process] which results in decreased abundance of the compound], in Liver (PMID 21416479)
- Enalapril inhibits the reaction [[Streptozocin affects glutathione metabolic process] which results in decreased abundance of the compound], in Kidney (PMID 21416479)
- [Endosulfan affects glutathione metabolic process] which results in decreased abundance of the compound, in Neocortex (PMID 27092634)
- [Endosulfan affects glutathione metabolic process] which results in decreased abundance of the compound, in Hippocampus (PMID 27092634)
- [epigallocatechin gallate co-treated with coenzyme Q10] inhibits the reaction [[Cisplatin affects glutathione metabolic process] which results in decreased abundance of the compound], in Liver, Mitochondria (PMID 33393703)
- [epigallocatechin gallate co-treated with coenzyme Q10] inhibits the reaction [[Cisplatin results in increased glutathione metabolic process] which results in decreased abundance of the compound], in Kidney (PMID 25382014)
- epigallocatechin gallate inhibits the reaction [[1,2-Dimethylhydrazine affects glutathione metabolic process] which results in decreased abundance of the compound], in Colon (PMID 33754881)
- epigallocatechin gallate inhibits the reaction [[Acrylamide affects glutathione metabolic process] which results in decreased abundance of the compound], in PC12 Cells (PMID 27920337)
- epigallocatechin gallate inhibits the reaction [[Cisplatin results in increased glutathione metabolic process] which results in decreased abundance of the compound], in Kidney (PMID 25382014)
- epigallocatechin gallate inhibits the reaction [[Ethanol affects glutathione metabolic process] which results in decreased abundance of the compound], in Liver (PMID 20020850)
- epigallocatechin gallate inhibits the reaction [[Ethanol affects glutathione metabolic process] which results in decreased abundance of the compound], in Plasma (PMID 20020850)
- [Epinephrine affects glutathione metabolic process] which results in decreased abundance of the compound, in Serum (PMID 29233027)
- [Epirubicin affects glutathione metabolic process] which results in decreased abundance of the compound, in Hypothalamus (PMID 36822302)
- [Epirubicin affects glutathione metabolic process] which results in decreased abundance of the compound, in Ovary (PMID 36822302)
- [Epirubicin affects glutathione metabolic process] which results in decreased abundance of the compound, in Uterus (PMID 36822302)
- erastin promotes the reaction [[[Isoniazid co-treated with Rifampin co-treated with Pyrazinamide co-treated with Ethambutol] affects glutathione metabolic process] which results in decreased abundance of the compound], in Hepatocytes, Cell Line (PMID 36878459)
- [erastin results in increased glutathione metabolic process] which results in decreased abundance of the compound, in PC12 Cells (PMID 32937103)
- erdosteine inhibits the reaction [[Isoproterenol affects glutathione metabolic process] which results in decreased abundance of the compound], in Heart (PMID 33210414)
- Ergothioneine inhibits the reaction [[[Iron-Dextran Complex results in increased abundance of Iron] which affects glutathione metabolic process] which results in decreased abundance of the compound], in Liver (PMID 33580994)
- [ershiwuwei shanhu affects glutathione metabolic process] which results in increased abundance of the compound, in Serum (PMID 34517062)
- [ershiwuwei shanhu affects glutathione metabolic process] which results in increased abundance of the compound, in Liver (PMID 34517062)
- esculetin inhibits the reaction [[Doxorubicin affects glutathione metabolic process] which results in decreased abundance of the compound], in Liver (PMID 38567888)
- [estradiol 3-benzoate affects glutathione metabolic process] which results in decreased abundance of the compound, in Testis (PMID 24316378)
- [Estradiol affects glutathione metabolic process] which results in decreased abundance of the compound, in Uterus (PMID 32228192)
- [Ethambutol affects glutathione metabolic process] which affects the reduction of the compound, in Testis (PMID 27334974)
- [Ethanol affects glutathione metabolic process] which results in decreased abundance of the compound, in Myocytes, Cardiac (PMID 24296114)
- [Ethanol affects glutathione metabolic process] which results in decreased abundance of the compound, in Hippocampus (PMID 32360496)
- [Ethanol affects glutathione metabolic process] which results in decreased abundance of the compound, in Hepatocytes (PMID 22486562)
- [Ethanol affects glutathione metabolic process] which results in decreased abundance of the compound, in Stomach (PMID 24972622, 33301711)
- [Ethanol affects glutathione metabolic process] which results in decreased abundance of the compound, in Liver (PMID 20020850, 35156864, 36085217)
- [Ethanol affects glutathione metabolic process] which results in decreased abundance of the compound, in Blood (PMID 36085217)
- [Ethanol affects glutathione metabolic process] which results in decreased abundance of the compound, in Kidney (PMID 36085217)
- [Ethanol affects glutathione metabolic process] which results in decreased abundance of the compound, in Heart (PMID 36085217)
- [Ethanol affects glutathione metabolic process] which results in decreased abundance of the compound, in Brain (PMID 36085217)
- [Ethanol affects glutathione metabolic process] which results in decreased abundance of the compound, in Lung (PMID 36085217)
- [Ethanol affects glutathione metabolic process] which results in decreased abundance of the compound, in Testis (PMID 36085217)
- [Ethanol affects glutathione metabolic process] which results in decreased abundance of the compound, in Plasma (PMID 20020850)
- [Ethanol affects glutathione metabolic process] which results in increased abundance of the compound, in Liver (PMID 32894639)
- Ethanol promotes the reaction [[[2,4-dichlorophenoxyacetic acid isooctyl ester results in increased abundance of 2,4-Dichlorophenoxyacetic Acid] which affects glutathione metabolic process] which results in decreased abundance of the compound], in Blood (PMID 36085217)
- Ethanol promotes the reaction [[[2,4-dichlorophenoxyacetic acid isooctyl ester results in increased abundance of 2,4-Dichlorophenoxyacetic Acid] which affects glutathione metabolic process] which results in decreased abundance of the compound], in Liver (PMID 36085217)
- Ethanol promotes the reaction [[[2,4-dichlorophenoxyacetic acid isooctyl ester results in increased abundance of 2,4-Dichlorophenoxyacetic Acid] which affects glutathione metabolic process] which results in decreased abundance of the compound], in Kidney (PMID 36085217)
- Ethanol promotes the reaction [[[2,4-dichlorophenoxyacetic acid isooctyl ester results in increased abundance of 2,4-Dichlorophenoxyacetic Acid] which affects glutathione metabolic process] which results in decreased abundance of the compound], in Heart (PMID 36085217)
- Ethanol promotes the reaction [[[2,4-dichlorophenoxyacetic acid isooctyl ester results in increased abundance of 2,4-Dichlorophenoxyacetic Acid] which affects glutathione metabolic process] which results in decreased abundance of the compound], in Lung (PMID 36085217)
- Ethanol promotes the reaction [[[2,4-dichlorophenoxyacetic acid isooctyl ester results in increased abundance of 2,4-Dichlorophenoxyacetic Acid] which affects glutathione metabolic process] which results in decreased abundance of the compound], in Testis (PMID 36085217)
- Ethanol promotes the reaction [[[[Oxygen deficiency co-treated with Blood Glucose deficiency] co-treated with [Oxygen co-treated with Blood Glucose]] affects glutathione metabolic process] which results in decreased abundance of the compound], in Liver (PMID 26747958)
- [Ethanol results in increased glutathione metabolic process] which results in decreased abundance of the compound, in Hippocampus (PMID 30372842)
- [Ethanol results in increased glutathione metabolic process] which results in decreased abundance of the compound, in Gastric Mucosa (PMID 24337826)
- [Ethanol results in increased glutathione metabolic process] which results in decreased abundance of the compound, in Liver (PMID 32151596)
- [Ethylene Glycol affects glutathione metabolic process] which results in decreased abundance of the compound, in Kidney (PMID 34468068)
- [Etoposide affects glutathione metabolic process] which results in decreased abundance of the compound, in Kidney (PMID 29069929)
- [Etoposide affects glutathione metabolic process] which results in decreased abundance of the compound, in Liver (PMID 29069929)
- Eugenol affects the reaction [[Acetic Acid affects glutathione metabolic process] which results in decreased abundance of the compound], in Gastric Mucosa (PMID 33245926)
- Eugenol inhibits the reaction [[Arsenic Trioxide affects glutathione metabolic process] which results in decreased abundance of the compound], in Heart (PMID 28494415)
- [Fatty Acids, Omega-3 co-treated with Vitamin B 12 deficiency] inhibits the reaction [[Folic Acid affects glutathione metabolic process] which results in increased abundance of the compound], in Placenta (PMID 25003120)
- [favipiravir affects glutathione metabolic process] which results in decreased abundance of the compound, in Lung (PMID 37942797)
- Febuxostat inhibits the reaction [[Arsenic Trioxide affects glutathione metabolic process] which results in decreased abundance of the compound], in Kidney (PMID 37689273)
- Febuxostat inhibits the reaction [[Estradiol affects glutathione metabolic process] which results in decreased abundance of the compound], in Uterus (PMID 32228192)
- [Fenitrothion affects glutathione metabolic process] which results in decreased abundance of the compound, in Fetus, Brain (PMID 32034696)
- [Fenitrothion affects glutathione metabolic process] which results in decreased abundance of the compound, in Fetus, Kidney (PMID 33393722)
- [Fenitrothion affects glutathione metabolic process] which results in decreased abundance of the compound, in Heart (PMID 34968465)
- [[Fenitrothion co-treated with Potassium Dichromate] results in increased glutathione metabolic process] which results in decreased abundance of the compound, in Testis (PMID 30578656)
- Fenitrothion promotes the reaction [[[Vehicle Emissions results in increased abundance of Particulate Matter] which affects glutathione metabolic process] which results in decreased abundance of the compound], in Fetus, Kidney (PMID 33393722)
- [Fenitrothion results in increased glutathione metabolic process] which results in decreased abundance of the compound, in Testis (PMID 30578656)
- [Fenitrothion results in increased glutathione metabolic process] which results in decreased abundance of the compound, in Serum (PMID 31173782)
- [Fenitrothion results in increased glutathione metabolic process] which results in decreased abundance of the compound, in Brain (PMID 30639957)
- [Fenitrothion results in increased glutathione metabolic process] which results in decreased abundance of the compound, in Liver (PMID 30639957)
- [Fenitrothion results in increased glutathione metabolic process] which results in decreased abundance of the compound, in Kidney (PMID 30639957)
- [[Fenofibrate co-treated with Resveratrol] affects glutathione metabolic process] which results in increased abundance of the compound, in Liver (PMID 26973390)
- [fenpropathrin results in increased glutathione metabolic process] which results in decreased abundance of the compound, in Serum (PMID 32949931)
- fenugreek seed meal inhibits the reaction [[Thiamethoxam results in increased glutathione metabolic process] which results in decreased abundance of the compound], in Heart (PMID 30520268)
- [[ferrocene results in increased abundance of Iron] which affects glutathione metabolic process] which results in increased abundance of the compound, in Serum (PMID 20100038)
- ferrostatin-1 inhibits the reaction [[7,8-Dihydro-7,8-dihydroxybenzo(a)pyrene 9,10-oxide affects glutathione metabolic process] which results in decreased abundance of the compound], in Hippocampus, Neurons, Cells, Cultured (PMID 39826883)
- ferrostatin-1 inhibits the reaction [[Acrylamide affects glutathione metabolic process] which results in decreased abundance of the compound], in Ganglia, Spinal, Neurons, Cells, Cultured (PMID 36154307)
- ferrostatin-1 inhibits the reaction [[Cadmium affects glutathione metabolic process] which results in decreased abundance of the compound], in Kidney, Cell Line, Transformed, Intracellular Space (PMID 39025289)
- ferrostatin-1 inhibits the reaction [[[Isoniazid co-treated with Rifampin co-treated with Pyrazinamide co-treated with Ethambutol] affects glutathione metabolic process] which results in decreased abundance of the compound], in Hepatocytes, Cell Line (PMID 36878459)
- ferrostatin-1 inhibits the reaction [[[lead acetate results in increased abundance of Lead] which affects glutathione metabolic process] which results in decreased abundance of the compound], in Cochlea, Spiral Ganglion, Neurons, Cells, Cultured (PMID 39276841)
- ferrostatin-1 inhibits the reaction [[Matrines affects glutathione metabolic process] which results in decreased abundance of the compound], in Heart, Cells, Cultured (PMID 38723914)
- ferrostatin-1 inhibits the reaction [[sodium aescinate affects glutathione metabolic process] which results in decreased abundance of the compound], in Kidney, Cell Line (PMID 38364601)
- ferruginol inhibits the reaction [[Isoproterenol affects glutathione metabolic process] which results in decreased abundance of the compound], in Heart (PMID 32946155)
- [Finasteride affects glutathione metabolic process] which results in decreased abundance of the compound, in Testis (PMID 33003968, 38216069)
- Finasteride inhibits the reaction [[Testosterone affects glutathione metabolic process] which results in decreased abundance of the compound], in Prostate (PMID 27866977)
- [fipronil affects glutathione metabolic process] which results in decreased abundance of the compound, in Liver (PMID 32651782)
- [fipronil affects glutathione metabolic process] which results in decreased abundance of the compound, in Kidney (PMID 32651782)
- [fipronil results in increased glutathione metabolic process] which results in decreased abundance of the compound, in Brain (PMID 30777931)
- fisetin inhibits the reaction [[Arsenic affects glutathione metabolic process] which results in decreased abundance of the compound], in Testis (PMID 36813806)
- [Fluorides affects glutathione metabolic process] which results in decreased abundance of the compound, in Heart (PMID 34227456)
- [Fluorouracil affects glutathione metabolic process] which results in decreased abundance of the compound, in Heart (PMID 34800596)
- [Fluoxetine affects glutathione metabolic process] which results in decreased abundance of the compound, in Testis (PMID 26348076)
- [Fluoxetine affects glutathione metabolic process] which results in decreased abundance of the compound, in Liver (PMID 34669537)
- Fluoxetine inhibits the reaction [[lipopolysaccharide, E coli O55-B5 affects glutathione metabolic process] which results in decreased abundance of the compound], in Brain, Neuroglia, Cell Line, Transformed (PMID 30529211)
- Fluoxetine inhibits the reaction [[Reserpine affects glutathione metabolic process] which results in decreased abundance of the compound], in Cerebral Cortex (PMID 33279466)
- Fluoxetine inhibits the reaction [[Reserpine affects glutathione metabolic process] which results in decreased abundance of the compound], in Hippocampus (PMID 33279466)
- Fluoxetine promotes the reaction [caryophyllene inhibits the reaction [[lipopolysaccharide, E coli O55-B5 affects glutathione metabolic process] which results in decreased abundance of the compound]], in Brain, Neuroglia, Cell Line, Transformed (PMID 30529211)
- [Flutamide affects glutathione metabolic process] which results in decreased abundance of the compound, in Hepatocytes, Cells, Cultured (PMID 25371773)
- [Folic Acid affects glutathione metabolic process] which results in increased abundance of the compound, in Cerebellum (PMID 31721048)
- [Folic Acid affects glutathione metabolic process] which results in increased abundance of the compound, in Placenta (PMID 25003120)
- Folic Acid inhibits the reaction [[Nicotine results in increased glutathione metabolic process] which results in decreased abundance of the compound], in Islets of Langerhans, Mitochondria (PMID 29972271)
- [Freund's Adjuvant results in increased glutathione metabolic process] which results in decreased abundance of the compound, in Hindlimb, Foot (PMID 32061742)
- [[Fructose co-treated with Streptozocin] results in increased glutathione metabolic process] which results in decreased abundance of the compound, in Testis (PMID 33823243)
- [Fructose results in increased glutathione metabolic process] which results in decreased abundance of the compound, in Kidney (PMID 31233715)
- Fulvestrant inhibits the reaction [[notoginsenoside R1 results in increased glutathione metabolic process] which results in increased abundance of the compound], in PC12 Cells (PMID 24437944)
- [furan affects glutathione metabolic process] which results in decreased abundance of the compound, in Testis (PMID 32758512)
- [furan affects glutathione metabolic process] which results in decreased abundance of the compound, in Hypothalamus (PMID 32758512)
- [furan affects glutathione metabolic process] which results in decreased abundance of the compound, in Epididymis (PMID 32758512)
- [furan affects glutathione metabolic process] which results in decreased abundance of the compound, in Hepatocytes, Cells, Cultured (PMID 32544017)
- [Galactosamine affects glutathione metabolic process] which results in decreased abundance of the compound, in Brain (PMID 35673974)
- [Galactose affects glutathione metabolic process] which results in decreased abundance of the compound, in Testis (PMID 32295448, 35259467)
- [Galactose affects glutathione metabolic process] which results in decreased abundance of the compound, in Liver (PMID 32295448)
- galangin inhibits the reaction [[[Cadmium Chloride results in increased abundance of Cadmium] which affects glutathione metabolic process] which results in decreased abundance of the compound], in Kidney (PMID 35384154)
- galangin inhibits the reaction [[Doxorubicin results in increased glutathione metabolic process] which results in decreased abundance of the compound], in Hippocampus (PMID 35843304)
- Gallic Acid inhibits the reaction [[1,2-Dimethylhydrazine affects glutathione metabolic process] which results in decreased abundance of the compound], in Colon (PMID 31925992)
- Gallic Acid inhibits the reaction [[Cadmium affects glutathione metabolic process] which results in decreased abundance of the compound], in Liver (PMID 37886005)
- Gallic Acid inhibits the reaction [[Zearalenone affects glutathione metabolic process] which results in decreased abundance of the compound], in Testis (PMID 34723416)
- Gallic Acid inhibits the reaction [[Zearalenone affects glutathione metabolic process] which results in decreased abundance of the compound], in Epididymis (PMID 34723416)
- Gallic Acid inhibits the reaction [[Zearalenone affects glutathione metabolic process] which results in decreased abundance of the compound], in Hypothalamus (PMID 34723416)
- gamma-glutamylcysteine inhibits the reaction [[[Cadmium Chloride results in increased abundance of Cadmium] which affects glutathione metabolic process] which results in decreased abundance of the compound], in PC12 Cells (PMID 34767868)
- [[Genistein affects the susceptibility to Paraquat] which results in increased glutathione metabolic process] which results in increased abundance of the compound, in Liver (PMID 34214573)
- Genistein inhibits the reaction [[mono-(2-ethylhexyl)phthalate affects glutathione metabolic process] which results in decreased abundance of the compound], in Sertoli Cells, Cells, Cultured (PMID 29259978)
- [Gentamicins affects glutathione metabolic process] which results in decreased abundance of the compound, in Kidney (PMID 28116922)
- geraniol inhibits the reaction [[2-Acetylaminofluorene results in increased glutathione metabolic process] which results in decreased abundance of the compound], in Liver (PMID 26364502)
- geraniol inhibits the reaction [[Cysteamine results in increased glutathione metabolic process] which results in decreased abundance of the compound], in Gastric Mucosa (PMID 24337826)
- geraniol inhibits the reaction [[Doxorubicin affects glutathione metabolic process] which results in decreased abundance of the compound], in Myocardium, Mitochondria (PMID 34343525)
- geraniol inhibits the reaction [[Ethanol results in increased glutathione metabolic process] which results in decreased abundance of the compound], in Gastric Mucosa (PMID 24337826)
- geraniol inhibits the reaction [[Hydrogen Peroxide results in increased glutathione metabolic process] which results in decreased abundance of the compound], in Liver (PMID 28163957)
- geraniol inhibits the reaction [[Isoproterenol affects glutathione metabolic process] which results in decreased abundance of the compound], in Plasma (PMID 35608392)
- geraniol inhibits the reaction [[Isoproterenol affects glutathione metabolic process] which results in decreased abundance of the compound], in Heart (PMID 35608392)
- geraniol inhibits the reaction [[[Methionine deficiency co-treated with Choline deficiency] results in increased glutathione metabolic process] which results in decreased abundance of the compound], in Liver (PMID 26695085)
- geraniol inhibits the reaction [[[Oxygen deficiency co-treated with Blood Glucose deficiency] results in increased glutathione metabolic process] which results in decreased abundance of the compound], in Gastric Mucosa (PMID 24337826)
- geraniol inhibits the reaction [[Streptozocin results in increased glutathione metabolic process] which results in decreased abundance of the compound], in Neocortex (PMID 24752916)
- geraniol inhibits the reaction [[Streptozocin results in increased glutathione metabolic process] which results in decreased abundance of the compound], in Cerebellum (PMID 24752916)
- geraniol inhibits the reaction [[Streptozocin results in increased glutathione metabolic process] which results in decreased abundance of the compound], in Corpus Striatum (PMID 24752916)
- geraniol inhibits the reaction [[Streptozocin results in increased glutathione metabolic process] which results in decreased abundance of the compound], in Hippocampus (PMID 24752916)
- geraniol inhibits the reaction [[Streptozocin results in increased glutathione metabolic process] which results in decreased reduction of the compound], in Prostate (PMID 28904557)
- [[geraniol results in increased negative regulation of response to wounding] which results in increased glutathione metabolic process] which results in increased abundance of the compound, in Serum (PMID 28105094)
- GHRL protein inhibits the reaction [[Cisplatin affects glutathione metabolic process] which results in decreased abundance of the compound], in Liver (PMID 34151639)
- gingerol inhibits the reaction [[Streptozocin results in increased glutathione metabolic process] which results in decreased reduction of the compound], in Prostate (PMID 28904557)
- ginsenoside Rg3 inhibits the reaction [[dimethoxon affects glutathione metabolic process] which results in decreased abundance of the compound], in Lung (PMID 26240163)
- [Glucose affects glutathione metabolic process] which results in decreased abundance of the compound, in Insulin-Secreting Cells, Cell Line, Tumor (PMID 28027979)
- [Glutamic Acid affects glutathione metabolic process] which results in decreased abundance of the compound, in Cerebral Cortex, Cells, Cultured (PMID 18490855)
- Glutamine inhibits the reaction [[Fructose results in increased glutathione metabolic process] which results in decreased abundance of the compound], in Kidney (PMID 31233715)
- Glyburide inhibits the reaction [[2,5-hexanedione affects glutathione metabolic process] which results in decreased abundance of the compound], in Spinal Cord (PMID 32522579)
- Glyburide inhibits the reaction [[2,5-hexanedione affects glutathione metabolic process] which results in decreased abundance of the compound], in Sciatic Nerve (PMID 32860822)
- Glyburide inhibits the reaction [[Streptozocin affects glutathione metabolic process] which results in decreased abundance of the compound], in Plasma (PMID 23716880, 26286522, 33724628)
- Glyburide inhibits the reaction [[Streptozocin affects glutathione metabolic process] which results in decreased abundance of the compound], in Erythrocytes (PMID 23716880)
- Glyburide inhibits the reaction [[Streptozocin affects glutathione metabolic process] which results in decreased abundance of the compound], in Pancreas (PMID 33724628)
- Glyburide inhibits the reaction [[Streptozocin results in increased glutathione metabolic process] which results in decreased abundance of the compound], in Kidney (PMID 30582900)
- Glyburide inhibits the reaction [[Streptozocin results in increased glutathione metabolic process] which results in decreased abundance of the compound], in Liver (PMID 30582900)

Compound: Glutathione (MeSH D005978)
